Interleukin signaling pathway

Organism: multiple species (generic pathway)
Source: PANTHER Pathway P00036

Interleukin is a term used to describe a subset of cytokines that are secreted by some leukocytes and acts upon other leukocytes. Many interleukins have pleiotropic effects on different target cells. They can mediate different biological response via activation of a combination of different siganl transduction pathways, including the Jak-STAT, ERK, and PI3K-PKB pathways.
Medline=11701324
Medline=11861597
Medline=11865181
Medline=1590989
Medline=8970723
Medline=9269296
PMID: 11701324
PMID: 11861597
PMID: 11865181
PMID: 1590989
PMID: 8970723
PMID: 9269296

Outcomes:
- Gene transcription: activators (+): SRF {active}
- Gene transcription: activators (+): STAT {active}
- Gene transcription: activators (+): Ets {active}
- Gene transcription: activators (+): c-fos {active}
- Gene transcription: activators (+): c-Myc {active}
- Gene transcription: activators (+): ELK {active}

Steps (the source gives no order; links and order are inferred where one step's product is used by another):

(1) Heterodimer association
Inputs: Interleukin + Signaling subunit [cytoplasm] + Receptor subunit alpha [cytoplasm] + Receptor subunit beta [cytoplasm]
Outputs: Complex (Receptor subunit alpha/Receptor subunit beta/ Signaling subunit/Interleukin) [cytoplasm]
Where:
  Interleukin: family of Homo sapiens IL18, IL2, IL11, IL15, IL4, CXCL8, IL9, IL1A, IL10, IL13, IL6, IL5, IL7, IL21; Bos taurus IL13, IL5, IL7, IL4, IL6, IL18, IL1A, IL10, IL15, CXCL8, IL2; Canis lupus familiaris IL2, IL5, IL1A, IL4, IL10, IL6, CXCL8; Gallus gallus IL15, IL6; Macaca mulatta IL4, IL2, IL6, IL21, CXCL8, IL1A, IL15, IL7, IL5, IL10; Mus musculus Il15, Il6, Il13, Il4, Il10, Il16, Il1a, Il5, Il2, Il18, Il3, Il9, Il7, Il11; Pan troglodytes IL9, IL15, IL21, IL2, CXCL8, IL18, IL5, IL10, IL4, IL1A, IL11, IL7, IL6; Rattus norvegicus Il5, Il7, Il1a, Il2, Il10, Il4, Il13, Il11, Il6, Il18, Il16, Il15, Il3
  Signaling subunit: family of Homo sapiens IL6ST; Gallus gallus IL6ST; Macaca mulatta IL6ST; Mus musculus Il6st; Pan troglodytes IL6ST; Rattus norvegicus Il6st
  Receptor subunit alpha: family of Homo sapiens IL13RA2, IL11RA, IL20RA, IL10RA, IL3RA, IL13RA1, IL4R, IL23A, IL6R, CXCR1, IL2RA, IL15RA, IL5RA; Bos taurus IL2RA, IL12A; Canis lupus familiaris IL13RA1, IL13RA2; Macaca mulatta IL15RA, IL6R, IL23A, IL1A, IL2RA, IL13RA2, CXCR1, IL5RA, IL20RA, IL10RA; Mus musculus Il4ra, Il15ra, Il2ra, Il13ra2, Il11ra1, Il23a, Il10ra, Il6ra, Il20ra, Il12a, Il5ra, Il13ra1, Il11ra2; Pan troglodytes IL13RA1, IL10RA, CXCR1, IL11RA, IL5RA, IL6R, IL23A, IL13RA2, IL15RA, IL20RA, IL4R, IL12A, IL2RA; Rattus norvegicus Il11ra1, Il13ra1, Il13ra2, Il6r, Il5ra, Il23a, Il10ra, Il4r
  Receptor subunit beta: family of Homo sapiens IL2RB, IL12RB1, CXCR2, IL10RB, IL12RB2; Bos taurus IL12RB2; Macaca mulatta CXCR2, IL2RB, IL12RB2; Mus musculus Csf2rb, Il12rb1, Il2rb, Il10rb, Il12rb2, Csf2rb2; Pan troglodytes IL12RB2, CXCR2, IL12RB1, IL10RB; Rattus norvegicus Il12rb2
  Complex (Receptor subunit alpha/Receptor subunit beta/ Signaling subunit/Interleukin) = complex of Receptor subunit beta {active}, Signaling subunit {active}, Receptor subunit alpha {active}, Interleukin
Leads to: step 4, step 2, step 21, step 37, step 3

(2) State transition
Inputs: Src-like + ATP
Outputs: Src-like {active} + ADP
Location: cytoplasm
Catalysed by: Src-like | Complex (Receptor subunit alpha/Receptor subunit beta/ Signaling subunit/Interleukin)
Where:
  Src-like: family of Homo sapiens SLA2; Macaca mulatta SLA2; Pan troglodytes SLA2
Leads to: step 4, step 3

(3) State transition
Inputs: IRS1/2 + ATP
Outputs: IRS1/2 {active} + ADP
Location: cytoplasm
Catalysed by: Complex (Receptor subunit alpha/Receptor subunit beta/ Signaling subunit/Interleukin) | Src-like {active}
Where:
  IRS1/2: family of Homo sapiens IRS1, IRS2; Bos taurus IRS1; Macaca mulatta IRS1, IRS2; Mus musculus Irs1; Pan troglodytes IRS1; Rattus norvegicus Irs1
Leads to: step 4, step 21

(4) Heterodimer association
Inputs: Shc + SOS + Grb2
Outputs: Complex (Grb2/Shc/ SOS)
Location: cytoplasm
Catalysed by: Src-like {active} | IRS1/2 {active} | Complex (Receptor subunit alpha/Receptor subunit beta/ Signaling subunit/Interleukin)
Where:
  Shc: family of Homo sapiens SHC1; Bos taurus SHC1; Macaca mulatta SHC1; Mus musculus Shc1; Pan troglodytes SHC1; Rattus norvegicus Shc1
  SOS: family of Homo sapiens SOS1, SOS2; Bos taurus SOS1; Canis lupus familiaris SOS1, SOS2; Macaca mulatta SOS2; Monodelphis domestica A0A5F8GMH3, SOS2; Mus musculus Sos2, Sos1; Ornithorhynchus anatinus SOS2, SOS1; Pan troglodytes SOS1, SOS2; Rattus norvegicus Sos1, Sos2
  Grb2: family of Danio rerio grb2a
  Complex (Grb2/Shc/ SOS) = complex of Shc {active}, Grb2 {active}, SOS {active}
Leads to: step 5

(5) State transition
Inputs: Ras + GTP
Outputs: Ras {active} + GDP
Location: cytoplasm
Catalysed by: Complex (Grb2/Shc/ SOS)
Where:
  Ras: family of Homo sapiens NRAS; Bos taurus NRAS; Gallus gallus NRAS; Mus musculus Nras; Pan troglodytes NRAS; Rattus norvegicus Nras
Leads to: step 7, step 6

(6) State transition
Inputs: Ras {active}
Outputs: Ras + Pi
Location: cytoplasm
Catalysed by: RasGAP
Where:
  RasGAP: family of Homo sapiens RASA1; Bos taurus RASA1; Macaca mulatta RASA1; Mus musculus Rasa1; Ornithorhynchus anatinus RASA1; Pan troglodytes RASA1; Rattus norvegicus Rasa1
Leads to: step 5

(7) State transition
Inputs: Raf
Outputs: Raf {active}
Location: cytoplasm
Catalysed by: Ras {active}
Where:
  Raf: family of Homo sapiens ARAF, RAF1, BRAF; Bos taurus BRAF; Canis lupus familiaris RAF1, ARAF; Gallus gallus RAF1, BRAF; Macaca mulatta RAF1, ARAF; Monodelphis domestica F7BRK5; Mus musculus Braf, Raf1, Araf; Pan troglodytes RAF1, BRAF; Rattus norvegicus Raf1, Araf
Leads to: step 8

(8) State transition
Inputs: MEK + ATP
Outputs: ADP + MEK {active}
Location: cytoplasm
Catalysed by: Raf {active}
Where:
  MEK: family of Drosophila melanogaster Tak1; Gallus gallus MAP3K7; Macaca mulatta MAP3K4; Mus musculus Map3k4; Rattus norvegicus Map3k4
Leads to: step 9

(9) State transition
Inputs: ERK + ATP
Outputs: ERK {active} + ADP
Location: cytoplasm
Catalysed by: MEK {active}
Where:
  ERK: family of Homo sapiens MAPK7, MAPK1, MAPK3, MAPK6, MAPK15; Bos taurus MAPK7, MAPK3, MAPK6; Candida albicans SC5314 CEK1; Canis lupus familiaris MAPK7, A0A8I3NHW4, MAPK6, MAPK1; Danio rerio mapk1, mapk3; Gallus gallus MAPK6; Macaca mulatta MAPK3, MAPK15, MAPK1, MAPK7; Monodelphis domestica MAPK3, F7E823, MAPK6, MAPK1, F7C2C6; Mus musculus Mapk15, Mapk6, Mapk1, Mapk3, Mapk7; Pan troglodytes MAPK7, MAPK6, MAPK1, MAPK3; Rattus norvegicus Mapk6, Mapk15, Mapk7, Mapk3, Mapk1
Leads to: step 16, step 20, step 10, step 13

(10) State transition
Inputs: MAPKAPK2 + ATP
Outputs: MAPKAPK2 {active} + ADP
Location: cytoplasm
Catalysed by: ERK {active}
Where:
  MAPKAPK2: family of Homo sapiens MAPKAPK2; Bos taurus MAPKAPK2; Gallus gallus MAPKAPK2; Macaca mulatta MAPKAPK2; Mus musculus Mapkapk2; Ornithorhynchus anatinus MAPKAPK2; Pan troglodytes MAPKAPK2
Leads to: step 11

(11) Transport
Inputs: MAPKAPK2 {active} [cytoplasm]
Outputs: MAPKAPK2 {active} [nucleus]
Leads to: step 12

(12) State transition
Inputs: SRF
Outputs: SRF {active}
Location: nucleus
Catalysed by: MAPKAPK2 {active}
Where:
  SRF: family of Homo sapiens SRF; Bos taurus SRF; Canis lupus familiaris SRF; Macaca mulatta SRF; Monodelphis domestica F7FP88; Mus musculus Srf; Pan troglodytes SRF; Rattus norvegicus Srf
Leads to: Gene transcription

(13) State transition
Inputs: p90RSK + ATP
Outputs: p90RSK {active} + ADP
Location: cytoplasm
Catalysed by: ERK {active}
Where:
  p90RSK: family of Homo sapiens RPS6KA1, RPS6KA6, RPS6KA2, RPS6KA3; Bos taurus RPS6KA2, RPS6KA1; Canis lupus familiaris RPS6KA3; Drosophila melanogaster S6kII; Gallus gallus RPS6KA2, RPS6KA, RPS6KA3; Macaca mulatta RPS6KA1, RPS6KA3; Monodelphis domestica RPS6KA2, RPS6KA3; Mus musculus Rps6ka1, Rps6ka2, Rps6ka3; Ornithorhynchus anatinus RPS6KA3; Pan troglodytes RPS6KA1, RPS6KA6; Rattus norvegicus Rps6ka3, Rps6ka2
Leads to: step 14

(14) Transport
Inputs: p90RSK {active} [cytoplasm]
Outputs: p90RSK {active} [nucleus]
Leads to: step 15

(15) State transition
Inputs: c-fos
Outputs: c-fos {active}
Location: nucleus
Catalysed by: p90RSK {active}
Where:
  c-fos: family of Homo sapiens FOS; Bos taurus FOS; Canis lupus familiaris FOS; Macaca mulatta FOS; Monodelphis domestica FOS; Mus musculus Fos; Pan troglodytes FOS; Rattus norvegicus Fos
Leads to: Gene transcription

(16) Transport
Inputs: ERK {active} [cytoplasm]
Outputs: ERK {active} [nucleus]
Leads to: step 17, step 41, step 18, step 19

(17) State transition
Inputs: ATP + c-Myc
Outputs: ADP + c-Myc {active}
Location: nucleus
Catalysed by: ERK {active}
Where:
  c-Myc: family of Homo sapiens MYC; Bos taurus MYC; Canis lupus familiaris MYC; Gallus gallus MYC; Macaca mulatta MYC; Mus musculus Myc; Pan troglodytes MYC; Rattus norvegicus Myc
Leads to: Gene transcription

(18) State transition
Inputs: ATP + ELK
Outputs: ELK {active} + ADP
Location: nucleus
Catalysed by: ERK {active}
Where:
  ELK: family of Homo sapiens ELK4, ELK3, ELK1; Bos taurus ELK3; Canis lupus familiaris ELK3; Gallus gallus ELK3; Macaca mulatta ELK4, ELK3; Mus musculus Elk3, Elk4, Elk1; Pan troglodytes ELK3; Rattus norvegicus Elk1, Elk4, Elk3
Leads to: Gene transcription

(19) State transition
Inputs: Ets + ATP
Outputs: ADP + Ets {active}
Location: nucleus
Catalysed by: ERK {active}
Where:
  Ets: family of Homo sapiens SPI1, SPIC; Macaca mulatta SPIC; Mus musculus Spic, Spi1; Pan troglodytes SPIC; Rattus norvegicus Spi1
Leads to: Gene transcription

(20) State transition
Inputs: MNK1/2 + ATP
Outputs: MNK1/2 {active} + ADP
Location: cytoplasm
Catalysed by: ERK {active}
Where:
  MNK1/2: family of Homo sapiens MKNK2, MKNK1; Bos taurus MKNK1; Macaca mulatta MKNK2, MKNK1; Mus musculus Mknk2, Mknk1; Rattus norvegicus Mknk1, Mknk2; Xenopus tropicalis mknk1

(21) State transition
Inputs: PI3K
Outputs: PI3K {active}
Location: cytoplasm
Catalysed by: Complex (Receptor subunit alpha/Receptor subunit beta/ Signaling subunit/Interleukin) | IRS1/2 {active}
Where:
  PI3K: family of Homo sapiens PIK3CB, PIK3CA; Bos taurus PIK3CA, PIK3CB; Canis lupus familiaris PIK3CB, PIK3CA; Gallus gallus PIK3CA; Macaca mulatta PIK3CB, PIK3CA; Monodelphis domestica A0A5F8GWH0, PIK3CA; Mus musculus Pik3cb, Pik3ca; Ornithorhynchus anatinus PIK3CA, PIK3CB; Pan troglodytes PIK3CB, PIK3CA; Rattus norvegicus Pik3cb, Pik3ca; Xenopus tropicalis pik3ca
Leads to: step 22

(22) State transition
Inputs: PIP2
Outputs: PIP3
Location: cytoplasm
Catalysed by: PI3K {active}
Leads to: step 23

(23) State transition
Inputs: PDK1/2 + ATP
Outputs: PDK1/2 {active} + ADP
Location: cytoplasm
Catalysed by: PIP3
Where:
  PDK1/2: family of Homo sapiens PDPK1; Gallus gallus PDPK1; Mus musculus Pdpk1; Pan troglodytes PDPK1; Rattus norvegicus Pdpk1
Leads to: step 24

(24) State transition
Inputs: PKB + ATP
Outputs: PKB {active} + ADP
Location: cytoplasm
Catalysed by: PDK1/2 {active}
Where:
  PKB: family of Homo sapiens AKT3, AKT2, AKT1; Bos taurus AKT1, AKT3, AKT2; Canis lupus familiaris AKT3; Danio rerio akt3b; Gallus gallus AKT1; Macaca mulatta AKT3, AKT1; Monodelphis domestica AKT3, AKT1; Mus musculus Akt1, Akt3, Akt2; Pan troglodytes AKT3; Rattus norvegicus Akt2, Akt1
Leads to: step 25, step 26, step 36

(25) State transition
Inputs: PKB {active}
Outputs: PKB + Pi
Location: cytoplasm
Catalysed by: CTMP
Leads to: step 24

(26) Transport
Inputs: PKB {active} [cytoplasm]
Outputs: PKB {active} [nucleus]
Leads to: step 27, step 31, step 29, step 32, step 33, step 34, step 35

(27) State transition
Inputs: p21CIP1 {active} + ATP
Outputs: ADP + p21CIP1
Location: nucleus
Catalysed by: PKB {active}
Where:
  p21CIP1: family of Homo sapiens CDKN1A; Macaca mulatta CDKN1A; Mus musculus Cdkn1a; Rattus norvegicus Cdkn1a
Leads to: step 28

(28) Transport
Inputs: p21CIP1 [nucleus]
Outputs: p21CIP1 [cytoplasm]

(29) State transition
Inputs: ATP + p27KIP1 {active}
Outputs: ADP + p27KIP1
Location: nucleus
Catalysed by: PKB {active}
Where:
  p27KIP1: family of Homo sapiens CDKN1B; Bos taurus CDKN1B; Canis lupus familiaris CDKN1B; Mus musculus Cdkn1b; Pan troglodytes CDKN1B; Rattus norvegicus Cdkn1b
Leads to: step 30

(30) Transport
Inputs: p27KIP1 [nucleus]
Outputs: p27KIP1 [cytoplasm]

(31) State transition
Inputs: ATP + FKHRL1 {active}
Outputs: ADP + FKHRL1
Location: nucleus
Catalysed by: PKB {active}
Where:
  FKHRL1: family of Homo sapiens FOXO3; Bos taurus FOXO3; Macaca mulatta FOXO3; Mus musculus Foxo3; Pan troglodytes FOXO3; Rattus norvegicus Foxo3

(32) State transition
Inputs: GSK3 {active} + ATP
Outputs: ADP + GSK3
Location: nucleus
Catalysed by: PKB {active}
Where:
  GSK3: family of Homo sapiens GSK3B; Danio rerio gsk3ba, gsk3bb; Gallus gallus GSK3A; Macaca mulatta GSK3B; Monodelphis domestica GSK3B; Mus musculus Gsk3b; Rattus norvegicus Gsk3b; Strongylocentrotus purpuratus LOC764638

(33) State transition
Inputs: ATP + BAD {active}
Outputs: ADP + BAD
Location: nucleus
Catalysed by: PKB {active}

(34) State transition
Inputs: ATP + mTOR {active}
Outputs: ADP + mTOR
Location: nucleus
Catalysed by: PKB {active}
Where:
  mTOR: family of Homo sapiens MTOR; Bos taurus MTOR; Gallus gallus MTOR; Macaca mulatta MTOR; Mus musculus Mtor; Pan troglodytes MTOR; Rattus norvegicus Mtor

(35) State transition
Inputs: ATP + eNOS
Outputs: ADP + eNOS {active}
Location: nucleus
Catalysed by: PKB {active}
Where:
  eNOS: family of Homo sapiens NOS3; Bos taurus NOS3; Canis lupus familiaris NOS3; Macaca mulatta NOS3; Monodelphis domestica NOS3; Mus musculus Nos3; Pan troglodytes NOS3; Rattus norvegicus Nos3

(36) State transition
Inputs: Ikk + ATP
Outputs: Ikk {active} + ADP
Location: cytoplasm
Catalysed by: PKB {active}
Where:
  Ikk: family of Homo sapiens CHUK, IKBKB; Bos taurus IKBKB, CHUK; Canis lupus familiaris IKBKB, CHUK; Macaca mulatta IKBKB, CHUK; Mus musculus Ikbkb, Chuk; Pan troglodytes CHUK, IKBKB; Rattus norvegicus Ikbkb, Chuk

(37) State transition
Inputs: ATP + Jak
Outputs: ADP + Jak {active}
Location: cytoplasm
Catalysed by: Jak | Complex (Receptor subunit alpha/Receptor subunit beta/ Signaling subunit/Interleukin)
Where:
  Jak: family of Homo sapiens JAK3; Bos taurus JAK3; Mus musculus Jak3; Pan troglodytes JAK3
Leads to: step 38

(38) State transition
Inputs: ATP + STAT
Outputs: STAT {active} + ADP
Location: cytoplasm
Catalysed by: Jak {active}
Where:
  STAT: family of Homo sapiens STAT4, STAT2, STAT5B, STAT6, STAT1, STAT5A, STAT3; Bos taurus STAT5A, STAT3, STAT5B, STAT6; Canis lupus familiaris STAT5A, STAT3, STAT6, STAT5B; Danio rerio stat5a, stat3, stat1a; Gallus gallus STAT3; Macaca mulatta STAT1, STAT5A, STAT4, STAT3, STAT2, STAT6; Monodelphis domestica STAT4, LOC100011470, LOC100012174, F7BYN4; Mus musculus Stat1, Stat2, Stat5b, Stat3, Stat5a, Stat6, Stat4; Pan troglodytes STAT5A, STAT2, STAT3, STAT6, STAT1; Rattus norvegicus Stat3, Stat5b
Leads to: step 39

(39) State transition
Inputs: STAT {active}
Outputs: 2 STAT {active}
Location: cytoplasm
Where:
  STAT {active} (as a complex) = complex of STAT {active}
Leads to: step 40

(40) Transport
Inputs: 2 STAT {active} [cytoplasm]
Outputs: 2 STAT {active} [nucleus]
Leads to: step 41

(41) State transition
Inputs: ATP + 2 STAT {active}
Outputs: 2 STAT {active} + ADP
Location: nucleus
Catalysed by: ERK {active}
Leads to: Gene transcription

Participating genes (86): AKT1, AKT2, AKT3, ARAF, BRAF, CDKN1A, CDKN1B, CHUK, CXCL8, CXCR1, CXCR2, ELK1, ELK3, ELK4, FOS, FOXO3, GSK3B, IKBKB, IL10, IL10RA, IL10RB, IL11, IL11RA, IL12RB1, IL12RB2, IL13, IL13RA1, IL13RA2, IL15, IL15RA, IL18, IL1A, IL2, IL20RA, IL21, IL23A, IL2RA, IL2RB, IL3RA, IL4, IL4R, IL5, IL5RA, IL6, IL6R, IL6ST, IL7, IL9, IRS1, IRS2, JAK3, MAPK1, MAPK15, MAPK3, MAPK6, MAPK7, MAPKAPK2, MKNK1, MKNK2, MTOR, MYC, NOS3, NRAS, PDPK1, PIK3CA, PIK3CB, RAF1, RASA1, RPS6KA1, RPS6KA2, RPS6KA3, RPS6KA6, SHC1, SLA2, SOS1, SOS2, SPI1, SPIC, SRF, STAT1, STAT2, STAT3, STAT4, STAT5A, STAT5B, STAT6